Ethephon: biotransformation pathway (enviPath, EAWAG-SOIL)

Degradation of Ethephon in soil under aerobic conditions depended on the pH of the soil and the temperature, being more rapid at higher pH values and at higher temperatures. The DT50 values at 20 C ranged from 2.7 to 37.6 days The DT50 value at 10 C (for a Clay loam soil was slower (51.4 days) than the DT50 for the same soil at 20 C (22.2 days) In one study significant quantities of a volatile metabolite (ethylene) were found up to approximately 60% a.r. Furthermore, small levels of 2-hydroxyethanephosphonic acid (2-HEPA) were detected in the soil samples (< 10% a.r.) 2-HEPA is therefore regarded as a minor metabolite. The average DT50 value and average DT90 value was 19.2 and 101.6d respectively.